Pathway figure: Diagram summarizes organization of the basal ganglia nuclei and their projections
Paper: Effects of Deep Brain Stimulation on Eye Movements and Vestibular Function. Aasef G. Shaikh, et al. Front Neurol. 2018;9:444. PMC6005881, F1

Caption: Diagram summarizes organization of the basal ganglia nuclei and their projections. (A) The substantia nigra pars compacta (Snc) sends excitatory and inhibitory projections to the striatum. Latter subsequently projects to the basal ganglia outflow nuclei—the globus pallidum internus (GPi) and substantia nigra pars reticulata (SNr) via, parallel, direct and indirect pathways. The direct pathway neurons in the striatum receive excitatory projections from the SNc and sends direct inhibitory projections to GPi and SNr, while inhibitory projections from SNc are sent to the striatal indirect pathway. The indirect pathway, via globus pallidum externus (GPe) and subthalamic nucleus (STN), influences the SNr and GPi. As a result of these connections the dopaminergic neuronal degeneration, as seen in Parkinson's disease, leads to disinhibition of GPi and SNr. Such dysinhibtion leads to inappropriate inhibition of the superior colliculus (SC) (relative thickness of the arrows represents the strength of projection (B). [Figure and corresponding legend modified with permission from ()].
